MNXR113626: (6S)-6beta-hydroxy-1,4,5,6-tetrahydronicotinamide-adenine-dinucleotide-phosphate hydro-lyase (ADP-hydrolysing; NADPH-forming)

Reaction: H(+) + AMP + NADPH + phosphate = (6S)-NADPHX + ADP
Mass and charge balanced.
Compounds:
- H(+) (MNXM1; mnx:PROTON), H, charge 1, SMILES [H+]
- AMP (MNXM728294; chebi:456215), C10H12N5O7P, charge -2, SMILES NC1=NC=NC2=C1N=CN2[C@@H]1O[C@H](COP(=O)([O-])[O-])[C@@H](O)[C@H]1O
- NADPH (MNXM738702; chebi:57783), C21H26N7O17P3, charge -4, SMILES NC(=O)C1=CN([C@@H]2O[C@H](COP(=O)([O-])OP(=O)([O-])OC[C@H]3O[C@@H](N4C=NC5=C4N=CN=C5N)[C@H](OP(=O)([O-])[O-])[C@@H]3O)[C@@H](O)[C@H]2O)C=CC1
- phosphate (MNXM9; chebi:43474), HO4P, charge -2, SMILES [H]OP(=O)([O-])[O-]
- (6S)-NADPHX (MNXM2897; chebi:64076), C21H28N7O18P3, charge -4, SMILES NC(=O)C1=CN([C@@H]2O[C@H](COP(=O)([O-])OP(=O)([O-])OC[C@H]3O[C@@H](N4C=NC5=C4N=CN=C5N)[C@H](OP(=O)([O-])[O-])[C@@H]3O)[C@@H](O)[C@H]2O)[C@@H](O)CC1
- ADP (MNXM40333; chebi:456216), C10H12N5O10P2, charge -3, SMILES NC1=NC=NC2=C1N=CN2[C@@H]1O[C@H](COP(=O)([O-])OP(=O)([O-])[O-])[C@@H](O)[C@H]1O
EC numbers: 4.2.1.-; 4.2.1.136 (ADP-dependent NAD(P)H-hydrate dehydratase)

The same reaction in each source database:
- KEGG R10268 ((6S)-6beta-hydroxy-1,4,5,6-tetrahydronicotinamide-adenine-dinucleotide-phosphate hydro-lyase (ADP-hydrolysing; NADPH-forming)): ADP + (6S)-6beta-Hydroxy-1,4,5,6-tetrahydronicotinamide-adenine dinucleotide phosphate <=> AMP + Orthophosphate + NADPH
- MetaCyc RXN-13141: (S)-NADPHX + ADP => NADPH + AMP + phosphate + H+
- Rhea 32235: (6S)-NADPHX + ADP = AMP + phosphate + NADPH + H(+)
- ModelSEED rxn23414 (RXN-13141.c; (6S)-6beta-hydroxy-1,4,5,6-tetrahydronicotinamide-adenine-dinucleotide-phosphate hydro-lyase (ADP-hydrolysing; NADPH-forming)): ADP + (6S)-6-beta-Hydroxy-1,4,5,6-tetrahydronicotinamide-adenine dinucleotide 2'-phosphate = NADPH + Phosphate + AMP + 2 H+
